MNXR160120: Long O-antigen group O:9 ligase

Reaction: Extracellular lipopolysaccharide group O:9 with a long O antigen polysaccharide + undecaprenyl diphosphate = Periplasmic O antigen group O:9 polysaccharide with a long chain length (25 repeat units) + Core oligosaccharide lipid A
Not balanced or not checked.

The same reaction in each source database:
- BiGG OA9LL (Long O-antigen group O:9 ligase): H+ + Undecaprenyl diphosphate + Extracellular lipopolysaccharide group O:9 with a long O antigen polysaccharide = Core oligosaccharide lipid A + Periplasmic O antigen group O:9 polysaccharide with a long chain length (25 repeat units)
